demethylmenaquinol-8 biosynthesis I (MetaCyc pathway; reactions matched in BKMS-react)

- 1,4-dihydroxy-2-naphthoate polyprenyltransferase (EC 2.5.1.74) [Escherichia coli K-12 menA; Bacillus subtilis subsp. subtilis str. 168 menA]: all-trans-octaprenyl diphosphate + 1,4-dihydroxy-2-naphthoate + H+ = demethylmenaquinol-8 + diphosphate + CO2
   note: natural substrates
   ids: MetaCyc DMK-RXN
Gene names in square brackets are Swiss-Prot proteins with that EC number.